superpathway of guanosine nucleotides de novo biosynthesis II

Organism: Saccharomyces cerevisiae S288C
Source: YeastPathways SGD 22.5

Identifier: PWY-6125
Pathway class: Purine Nucleotide De Novo Biosynthesis
Part of: superpathway of purine nucleotides de novo biosynthesis II
Sub-pathways: guanosine deoxyribonucleotides de novo biosynthesis II; guanosine ribonucleotides de novo biosynthesis
Linked pathways: IMP -> Inosine-5'-phosphate Biosynthesis

Reaction steps:
[guanosine ribonucleotides de novo biosynthesis]
1. H2O + NAD+ + IMP <=> XMP + NADH + H+ (EC 1.1.1.205; IMP-DEHYDROG-RXN)
   enzyme: IMP dehydrogenase, encoded by IMD4 (YML056C), IMD3 (YLR432W), IMD2 (YHR216W)
2. XMP + H2O + L-glutamine + ATP => 2 H+ + L-glutamate + GMP + diphosphate + AMP (EC 6.3.5.2; GMP-SYN-GLUT-RXN)
   enzyme: GMP synthase, encoded by GUA1 (YMR217W); evidence: experimental, PMID 8112582
3. GMP + ATP <=> GDP + ADP (EC 2.7.4.8; GUANYL-KIN-RXN)
   enzyme: GMP kinase, encoded by GUK1 (YDR454C); cofactors: Mg2+; Km GDP 97 µM, ADP 17 µM, GMP 91 µM, ATP 200 µM; evidence: experimental, PMID 6118179, 1334480, 8910414
4. GDP + ATP => GTP + ADP (EC 2.7.4.6; GDPKIN-RXN)
   enzyme: GDP kinase, encoded by YNK1 (YKL067W); evidence: experimental, PMID 1659321
[guanosine deoxyribonucleotides de novo biosynthesis II]
5. GDP + a reduced thioredoxin => dGDP + an oxidized thioredoxin + H2O (EC 1.17.4.1; GDPREDUCT-RXN)
   enzyme: GDP reductase, encoded by RNR2 (YJL026W) + RNR4 (YGR180C) + RNR1 (YER070W); evidence: experimental, PMID 10716984
6. dGDP + ATP => dGTP + ADP (EC 2.7.4.6; DGDPKIN-RXN)
   enzyme: dGDP kinase, encoded by YNK1 (YKL067W); Km dGDP 250 µM; evidence: experimental, PMID 1659321
7. formate + GTP + H+ => dGTP + CO2 + H2O (EC 1.1.98.6; RXN0-746)

Genes (13): IMD4, IMD3, IMD2, GUA1, GUK1, YNK1, RNR2, RNR4, RNR1, RNR3, TRX1, TRX2, TRX3
